Ligand: Ear5
Organism: Mus musculus

Receptors in cell-cell communication lists:
- Tlr2 (Toll-like receptor 2): listed by LIANA mouse consensus